MNXR159902: O-antigen group O:30 polymerase yielding a short O antigen length (15 repeat units)

Reaction: Periplasmic O antigen group O:30 polysaccharide with a short chain length (15 repeat units) + 4 undecaprenyl diphosphate = 5 Periplasmic O antigen group O:30 repeat unit on undecaprenyl diphosphate carrier
Not balanced or not checked.

The same reaction in each source database:
- BiGG OA30PST (O-antigen group O:30 polymerase yielding a short O antigen length (15 repeat units)): 4 Undecaprenyl diphosphate + Periplasmic O antigen group O:30 polysaccharide with a short chain length (15 repeat units) = 5 Periplasmic O antigen group O:30  repeat unit on undecaprenyl diphosphate carrier
